erythritol biosynthesis I (MetaCyc pathway; reactions matched in BKMS-react)

- alcohol dehydrogenase (NADP+) (EC 1.1.1.2) [Homo sapiens AKR1A1, AKR7A3; Mus musculus Akr1a1; Saccharomyces cerevisiae S288C ADH6, ADH7, YPR1; Escherichia coli K-12 ahr, dkgA, dkgB, gpr, yahK, yeaE, yqhD]; ribitol-5-phosphate 2-dehydrogenase (NADP+) (EC 1.1.1.405): D-erythritol 4-phosphate + NADP+ = D-erythrose 4-phosphate + NADPH + H+
   note: natural substrates
   ids: MetaCyc RXN-23188; SABIO-RK 12059
-  (EC 3.1.3): D-erythritol 4-phosphate + H2O = erythritol + phosphate
   note: natural substrates
   ids: MetaCyc RXN-23189
Gene names in square brackets are Swiss-Prot proteins with that EC number.